MNXR192807: dTDP-beta-L-rhamnose:alpha-D-galactosyl-diphospho-ditrans,octacis-undecaprenol 3-alpha-rhamnosyltransferase (configuration-inverting)

Reaction: dTDP-beta-L-rhamnose + alpha-D-Galactosyl-diphospho-ditrans,octacis-undecaprenol = G13156 + dTDP
Not balanced or not checked.
EC numbers: 2.4.1.377 (dTDP-Rha:alpha-D-Gal-diphosphoundecaprenol alpha-1,3-rhamnosyltransferase)

The same reaction in each source database:
- KEGG R12739 (dTDP-beta-L-rhamnose:alpha-D-galactosyl-diphospho-ditrans,octacis-undecaprenol 3-alpha-rhamnosyltransferase (configuration-inverting)): dTDP-L-rhamnose + alpha-D-Galactosyl-diphospho-ditrans,octacis-undecaprenol <=> dTDP + G13156
